MsmR regulon
Bifidobacterium angulatum DSM 20098, RegPrecise 3

Biological process: Carbohydrate metabolism
Regulator family: LacI
Regulator locus tag: BIFANG_01794
Regulog: MsmR - Bifidobacteriaceae
Regulator type: Transcription factor
Size: 2 genes in 2 operons
Method: comparative genomics reconstruction; positions are relative to the first gene's start codon

Regulated operons:
- msmR. Sites: TAAGTGAAACGTTTCGACGA at -132 (score 5.9); TCGACGAAACGATTCGACAA at -119 (score 5.2). Genes: msmR (BIFANG_01794): Multiple sugar utilization transcriptional regulator MsmR, LacI family.
- msmE. Sites: AAATCGAAACGATTCGATAT at -168 (score 5.5); TAATCGAAACGTTTCAATTA at -85 (score 7). Genes: msmE (BIFANG_01793): Multiple sugar ABC transporter, substrate-binding protein.
